Relations of Homo sapiens MIR708 in Comparative Toxicogenomics Database, through Pathway Commons
This database curates links between chemicals and genes. Its gene-to-gene pairs are inferred by rule, often only because both genes are linked to the same chemical, so the cited papers may not show a direct effect.

MIR708 controls expression of HOXB3.
MIR708 has its expression controlled by CYP2A13 [PMID 26084420].
MIR708 is affected by 2,3,7,8-tetrachlorodibenzodioxine [PMID 30096437]; Carbon [PMID 26068961]; aflatoxin B1 [PMID 26084420]; all-trans-retinoic acid [PMID 23284745]; benzo[a]pyrene [PMID 27901495]; doxorubicin [PMID 26842497]; sodium arsenite [PMID 29207610, 34032870].